# HSV ICP0 to crosstalk between extrinsic and intrinsic apoptotic pathways
KEGG network element N00580, Homo sapiens
Type: Pathogen

Definition:
ICP0 -> CASP3

Steps:
1. ICP0 activates CASP3.

Perturbants:
- K19436 (ICP0)  ICP0; Simplexvirus E3 ubiquitin-protein ligase ICP0

Genes:
- CASP3; caspase 3 (GeneID 836)

Network maps:
- Apoptosis (nt06524)
- Herpes simplex virus 1 (HSV-1) (nt06168)

Pathways:
- Herpes simplex virus 1 infection (hsa05168)

Diseases:
- Herpes simplex virus infection (H00365)

References:
- Yu X and He S. The interplay between human herpes simplex virus infection and the apoptosis and necroptosis cell death pathways. Virol J 13:77 (2016) doi:10.1186/s12985-016-0528-0
- Sanfilippo CM and Blaho JA. ICP0 gene expression is a herpes simplex virus type 1 apoptotic trigger. J Virol 80:6810-21 (2006) doi:10.1128/JVI.00334-06
